RBM26: pathway-derived functional interactions
Reactome functional interaction network. Organism: Homo sapiens.

RBM26 is functionally linked, without direction, to [same complex, shared input] C1D, DIS3, EXOSC1, EXOSC10, EXOSC2, EXOSC3, EXOSC4, EXOSC5, EXOSC6, EXOSC7, EXOSC8, EXOSC9, MPHOSPH6, MTREX, NCBP1, NCBP2, PABPN1, PAPOLG, RBM27, SRRT, YTHDC1, YTHDC2, ZC3H3, ZFC3H1.